CellML model, repository pypi-data/pypi-mirror-349: paci_hyttinen_aaltosetala_severi_atrialVersion

Publication: PMID 23722932

electrophysiology cardiac

Component Membrane
  values: Vm = -0.0687338 volt
  d(Vm)/dtime = -(i_K1 + i_to + i_Kr + i_Ks + i_CaL + i_NaK + i_Na + i_NaCa + i_PCa + i_f + i_b_Na + i_b_Ca)
Component electric_potentials
  values: PkNa = 0.03
  E_Na = R * T / F * ln(Nao / Nai)
  E_K = R * T / F * ln(Ko / Ki)
  E_Ks = R * T / F * ln((Ko + PkNa * Nao) / (Ki + PkNa * Nai))
  E_Ca = 0.5 * R * T / F * ln(Cao / Cai)
Component i_Na
  values: g_Na = 6646.19 S per F
  i_Na = g_Na * m^3 * h * j * (Vm - E_Na)
Component i_Na_m_gate
  values: m = 0.141183
  m_inf = 1 / (1 + exp(((-Vm) * 1000 - 34.1) / 5.9))^(1 / 3)
  alpha_m = 1 / (1 + exp(((-Vm) * 1000 - 60) / 5))
  beta_m = 0.1 / (1 + exp((Vm * 1000 + 35) / 5)) + 0.1 / (1 + exp((Vm * 1000 - 50) / 200))
  tau_m = 1 * alpha_m * beta_m / 1000
  d(m)/dtime = (m_inf - m) / tau_m
Component i_Na_h_gate
  values: h = 0.642109
  h_inf = 1 / sqrt(1 + exp((Vm * 1000 + 72.1) / 5.7))
  alpha_h = {0.057 * exp((-(Vm * 1000 + 80)) / 6.8) if Vm < -0.04; otherwise 0}
  beta_h = {2.7 * exp(0.079 * Vm * 1000) + 3.1 * 10^5 * exp(0.3485 * Vm * 1000) if Vm < -0.04; otherwise 0.77 / (0.13 * (1 + exp((Vm * 1000 + 10.66) / (-11.1))))}
  tau_h = {1.5 / ((alpha_h + beta_h) * 1000) if Vm < -0.04; otherwise 2.542 / 1000}
  d(h)/dtime = (h_inf - h) / tau_h
Component i_Na_j_gate
  values: j = 0.173566
  j_inf = 1 / sqrt(1 + exp((Vm * 1000 + 72.1) / 5.7))
  alpha_j = {((-25428) * exp(0.2444 * Vm * 1000) - 6.948 * 10^(-6) * exp((-0.04391) * Vm * 1000)) * (Vm * 1000 + 37.78) / (1 + exp(0.311 * (Vm * 1000 + 79.23))) if Vm < -0.04; otherwise 0}
  beta_j = {0.02424 * exp((-0.01052) * Vm * 1000) / (1 + exp((-0.1378) * (Vm * 1000 + 40.14))) if Vm < -0.04; otherwise 0.6 * exp(0.057 * Vm * 1000) / (1 + exp((-0.1) * (Vm * 1000 + 32)))}
  tau_j = 7 / ((alpha_j + beta_j) * 1000)
  d(j)/dtime = (j_inf - j) / tau_j
Component i_CaL
  values: g_CaL = 8.6357e-05 metre cube per F per s
  i_CaL = g_CaL * 4 * Vm * F^2 / (R * T) * (Cai * exp(2 * Vm * F / (R * T)) - 0.341 * Cao) / (exp(2 * Vm * F / (R * T)) - 1) * d * f1 * f2 * fCa
Component i_CaL_d_gate
  values: d = 0.000127633
  d_infinity = 1 / (1 + exp((-(Vm * 1000 + 5.986)) / 7))
  alpha_d = 0.25 + 1.4 / (1 + exp(((-Vm) * 1000 - 35) / 13))
  beta_d = 1.4 / (1 + exp((Vm * 1000 + 5) / 5))
  gamma_d = 1 / (1 + exp(((-Vm) * 1000 + 50) / 20))
  tau_d = (alpha_d * beta_d + gamma_d) * 1 / 1000
  d(d)/dtime = (d_infinity - d) / tau_d
Component i_CaL_f1_gate
  values: f1 = 0.980384
  f1_inf = 1 / (1 + exp((Vm * 1000 + 25.226) / 3))
  tau_f1 = (20 + 1102.5 * exp(-((Vm * 1000 + 27)^2 / 15)^2) + 200 / (1 + exp((13 - Vm * 1000) / 10)) + 180 / (1 + exp((30 + Vm * 1000) / 10))) * constf1 / 1000
  constf1 = {1 + 1433 * (Cai - 50 * 1e-06) if f1_inf - f1 > 0; otherwise 1}
  d(f1)/dtime = (f1_inf - f1) / tau_f1
Component i_CaL_f2_gate
  values: f2 = 0.999953
  f2_inf = 0.33 + 0.67 / (1 + exp((Vm * 1000 + 31.226) / 4))
  constf2 = 2
  tau_f2 = (600 * exp((-(Vm * 1000 + 25)^2) / 170) + 31 / (1 + exp((25 - Vm * 1000) / 10)) + 16 / (1 + exp((30 + Vm * 1000) / 10))) * constf2 / 1000
  d(f2)/dtime = (f2_inf - f2) / tau_f2
Component i_CaL_fCa_gate
  values: fCa = 0.997347, tau_fCa = 0.002 second
  alpha_fCa = 1 / (1 + (Cai / 0.0006)^8)
  beta_fCa = 0.1 / (1 + exp((Cai - 0.0009) / 0.0001))
  gamma_fCa = 0.3 / (1 + exp((Cai - 0.00075) / 0.0008))
  fCa_inf = (alpha_fCa + beta_fCa + gamma_fCa) / 1.3156
  constfCa = {0 if Vm > -0.06 and fCa_inf > fCa; otherwise 1}
  d(fCa)/dtime = constfCa * (fCa_inf - fCa) / tau_fCa
Component i_Kr
  values: g_Kr = 29.8667 S per F
  i_Kr = g_Kr * (Vm - E_K) * Xr1 * Xr2 * sqrt(Ko / 5.4)
Component i_Kr_Xr1_gate
  values: Xr1 = 0.0257889, L0 = 0.025, Q = 2.3
  V_half = 1000 * ((-R) * T / (F * Q) * ln((1 + Cao / 2.6)^4 / (L0 * (1 + Cao / 0.58)^4)) - 0.019)
  Xr1_inf = 1 / (1 + exp((V_half - Vm * 1000) / 4.9))
  alpha_Xr1 = 450 / (1 + exp((-45 - Vm * 1000) / 10))
  beta_Xr1 = 6 / (1 + exp((30 + Vm * 1000) / 11.5))
  tau_Xr1 = 1 * alpha_Xr1 * beta_Xr1 / 1000
  d(Xr1)/dtime = (Xr1_inf - Xr1) / tau_Xr1
Component i_Kr_Xr2_gate
  values: Xr2 = 0.405047
  Xr2_infinity = 1 / (1 + exp((Vm * 1000 + 88) / 50))
  alpha_Xr2 = 3 / (1 + exp((-60 - Vm * 1000) / 20))
  beta_Xr2 = 1.12 / (1 + exp((-60 + Vm * 1000) / 20))
  tau_Xr2 = 1 * alpha_Xr2 * beta_Xr2 / 1000
  d(Xr2)/dtime = (Xr2_infinity - Xr2) / tau_Xr2
Component i_Ks
  values: g_Ks = 2.041 S per F
  i_Ks = g_Ks * (Vm - E_Ks) * Xs^2 * (1 + 0.6 / (1 + (3.8 * 1e-05 / Cai)^1.4))
Component i_Ks_Xs_gate
  values: Xs = 0.0447461
  Xs_infinity = 1 / (1 + exp(((-Vm) * 1000 - 20) / 16))
  alpha_Xs = 1100 / sqrt(1 + exp((-10 - Vm * 1000) / 6))
  beta_Xs = 1 / (1 + exp((-60 + Vm * 1000) / 20))
  tau_Xs = 1 * alpha_Xs * beta_Xs / 1000
  d(Xs)/dtime = (Xs_infinity - Xs) / tau_Xs
Component i_K1
  values: g_K1 = 19.1925 S per F
  alpha_K1 = 3.91 / (1 + exp(0.5942 * (Vm * 1000 - E_K * 1000 - 200)))
  beta_K1 = ((-1.509) * exp(0.0002 * (Vm * 1000 - E_K * 1000 + 100)) + exp(0.5886 * (Vm * 1000 - E_K * 1000 - 10))) / (1 + exp(0.4547 * (Vm * 1000 - E_K * 1000)))
  XK1_inf = alpha_K1 / (alpha_K1 + beta_K1)
  i_K1 = g_K1 * XK1_inf * (Vm - E_K) * sqrt(Ko / 5.4)
Component i_f
  values: g_f = 30.1031 S per F, E_f = -0.017 volt
  i_f = g_f * Xf * (Vm - E_f)
Component i_f_Xf_gate
  values: Xf = 0.0607989
  Xf_infinity = 1 / (1 + exp((Vm * 1000 + 77.85) / 5))
  tau_Xf = 1900 / (1 + exp((Vm * 1000 + 15) / 10)) / 1000
  d(Xf)/dtime = (Xf_infinity - Xf) / tau_Xf
Component i_b_Na
  values: g_b_Na = 0.9 S per F
  i_b_Na = g_b_Na * (Vm - E_Na)
Component i_b_Ca
  values: g_b_Ca = 0.69264 S per F
  i_b_Ca = g_b_Ca * (Vm - E_Ca)
Component i_NaK
  values: Km_K = 1 millimolar, Km_Na = 40 millimolar, PNaK = 1.47314 A per F
  i_NaK = PNaK * Ko / (Ko + Km_K) * Nai / (Nai + Km_Na) / (1 + 0.1245 * exp((-0.1) * Vm * F / (R * T)) + 0.0353 * exp((-Vm) * F / (R * T)))
Component i_NaCa
  values: kNaCa = 2450 A per F, alpha = 2.85714, gamma = 0.35, Ksat = 0.1, KmCa = 1.38 millimolar, KmNai = 87.5 millimolar
  i_NaCa = kNaCa * (exp(gamma * Vm * F / (R * T)) * Nai^3 * Cao - exp((gamma - 1) * Vm * F / (R * T)) * Nao^3 * Cai * alpha) / ((KmNai^3 + Nao^3) * (KmCa + Cao) * (1 + Ksat * exp((gamma - 1) * Vm * F / (R * T))))
Component i_PCa
  values: g_PCa = 0.4125 A per F, KPCa = 0.0005 millimolar
  i_PCa = g_PCa * Cai / (Cai + KPCa)
Component i_to
  values: g_to = 59.8077 S per F
  i_to = g_to * (Vm - E_K) * q * r
Component i_to_q_gate
  values: q = 0.776164
  q_inf = 1 / (1 + exp((Vm * 1000 + 53) / 13))
  tau_q = (6.06 + 39.102 / (0.57 * exp((-0.08) * (Vm * 1000 + 44)) + 0.065 * exp(0.1 * (Vm * 1000 + 45.93)))) / 1000
  d(q)/dtime = (q_inf - q) / tau_q
Component i_to_r_gate
  values: r = 0.000503297
  r_inf = 1 / (1 + exp((-(Vm * 1000 - 22.3)) / 18.75))
  tau_r = (2.75352 + 14.4052 / (1.037 * exp(0.09 * (Vm * 1000 + 30.61)) + 0.369 * exp((-0.12) * (Vm * 1000 + 23.84)))) / 1000
  d(r)/dtime = (r_inf - r) / tau_r
Component model_parameters
  values: Cao = 1.8 millimolar, Nao = 151 millimolar, Ki = 150 millimolar, Ko = 5.4 millimolar, Cm = 7.86671e-11 farad, Vc = 7012 micrometre cube, V_SR = 465.2 micrometre cube, R = 8.31447 joule per mole kelvin, T = 310 kelvin, F = 96485.3 coulomb per mole
Component sodium_dynamics
  values: Nai = 14.4424 millimolar
  d(Nai)/dtime = (-Cm) * (i_Na + i_b_Na + 3 * i_NaK + 3 * i_NaCa) / (F * Vc * 1e-18)
Component calcium_dynamics
  values: Cai = 4.49233e-05 millimolar, Ca_SR = 0.14998 millimolar, a_rel = 16.464 millimolar per second, b_rel = 0.25 millimolar, c_rel = 8.232 millimolar per second, g = 1, tau_g = 0.002 second, Kup = 0.00025 millimolar, Buf_C = 0.25 millimolar, Buf_SR = 10 millimolar, Kbuf_C = 0.001 millimolar, Kbuf_SR = 0.3 millimolar, VmaxUp = 0.22 millimolar per second, V_leak = 0.00044444 per second
  i_rel = (c_rel + a_rel * Ca_SR^2 / (b_rel^2 + Ca_SR^2)) * d * g * 0.0556
  i_up = VmaxUp / (1 + Kup^2 / Cai^2)
  i_leak = (Ca_SR - Cai) * V_leak
  g_inf = {1 / (1 + (Cai / 0.00035)^6) if Cai <= 0.00035; otherwise 1 / (1 + (Cai / 0.00035)^16)}
  const2 = {0 if g_inf > g and Vm > -0.06; otherwise 1}
  d(g)/dtime = const2 * (g_inf - g) / tau_g
  Cai_bufc = 1 / (1 + Buf_C * Kbuf_C / (Cai + Kbuf_C)^2)
  Ca_SR_bufSR = 1 / (1 + Buf_SR * Kbuf_SR / (Ca_SR + Kbuf_SR)^2)
  d(Cai)/dtime = Cai_bufc * (i_leak - i_up + i_rel - (i_CaL + i_b_Ca + i_PCa - 2 * i_NaCa) * Cm / (2 * Vc * F * 1e-18))
  d(Ca_SR)/dtime = Ca_SR_bufSR * Vc / V_SR * (i_up - (i_rel + i_leak))